SynGO synapse annotation of Gng12
Organism: Mus musculus
Type: Gene Ontology causal activity model
Rationale: Figure 1a: experimental design; to determine the specificities of G-protein Gβγ subunits for the SNARE complex upon activation of α2a-Adrenergic Receptor (ADRA2A), authors used synaptosomes collected from the brains of wild-type, α2aAR KO, and FLAG-α2a-Adrenergic Receptor mice and co-IP of SNAP25 and Gβγ. Figure 3, 7: anti-SNAP25 pulldown yields Gγ12 (GNG12) and the relative amount thereof was not affected by epinephrine stimulation to activate the α2a-Adrenergic Receptor (whereas other Gγ were).. Experimental description: result section: "To determine the specificities of Gβγ subunits for the SNARE complex upon activation of α2aAR, we used synaptosomes collected from the brains of wild-type (WT), α2aAR KO, and FLAG-α2aAR mice." M&M: "Epinephrine (catalog E4642), prazosin (catalog P7791), and propranolol (catalog P0884) were purchased from Sigma-Aldrich." "For immunoprecipitations, rabbit anti-SNAP25 (Sigma-Aldrich, S9684) and rabbit ChromePure IgG (Jackson Immunoresearch, 011-030-003) were used."
Gene products: Gng12

Annotated activities:
1. activity of Gng12 [PMID 34932372]
   occurs in: synapse [PMID 34932372]